Pathway figure: Review of Oxylipins in Alzheimer’s Disease and Related Dementias (ADRD): Potential Therapeutic Targets for the Modulation of Vascular Tone and Inflammation
Paper: A Review of Oxylipins in Alzheimer’s Disease and Related Dementias (ADRD): Potential Therapeutic Targets for the Modulation of Vascular Tone and Inflammation. Lynne H. Shinto, et al. Metabolites. 2022 Sep;12(9):826. PMC9501361, F4

Caption: Schematic diagram of oxylipins and associated clinical outcomes. Highlights of the major oxidation pathways for linoleic acid (LA), eicosapentaenoic acid (EPA), and docosahexaenoic acid (DHA) that include cytochrome P450 (P450 pathway)-soluble epoxide hydrolase (sEH), and lipoxygenase (LOX pathway) that are associated with clinical outcomes associated with ADRD and ADRD risk listed in . First author and references included for clinical outcomes: Diabetic Retinopathy, Zhao et al. [], Hu et al. []; Alzheimer’s Disease, Borkowski et al. []; Brain MRI Ischemic Markers (White Matter Hyperintensity), Yu et al. [], Shinto et al. []; Heart Disease, Zhang et al. [], Kim-Campbell et al. []; Ischemic stroke, Szczuko et al. []; Inflammation, Vasoactivity, Kim-Campbell et al. []; Atherosclerosis, Kuhn et al. [], Waddington et al. [], Shibata et al. []; Blood Pressure, Caligiuri et al. []; Cognition, Yu et al. [], Shinto et al. [], Borkowski et al. [].
